Sdhaf2 (MGI:MGI:1913322)
Organism: Mus musculus
Type: Gene Ontology causal activity model

Annotated activities:
- Sdhaf2 acts causally upstream of or within protein dephosphorylation [sequence orthology: GO_REF:0000008]
- Sdhaf2 acts causally upstream of or within negative regulation of epithelial to mesenchymal transition [sequence orthology: GO_REF:0000008]
- Sdhaf2 acts causally upstream of or within negative regulation of epithelial to mesenchymal transition (occurs in epithelial cell of lung) [mutant phenotype: PMID 23983127]
- Sdhaf2 has no recorded molecular function [no data found: GO_REF:0000015]
- Sdhaf2 acts causally upstream of or within protein dephosphorylation (occurs in epithelial cell of lung; input Gsk3b) [mutant phenotype: PMID 23983127]
- Sdhaf2 acts causally upstream of or within negative regulation of canonical Wnt signaling pathway [sequence orthology: GO_REF:0000008]
- Sdhaf2 acts causally upstream of or within negative regulation of canonical Wnt signaling pathway (occurs in epithelial cell of lung) [mutant phenotype: PMID 23983127]
Other statements:
- Sdhaf2 (located in mitochondrion) [high throughput direct assay: PMID 18614015]